# FAM181B
Organism: Homo sapiens
Identifier: A6NEQ2
Protein name: Protein FAM181B

Regulation collected from pathway and interaction resources:
E2F4 (Transcription factor E2F4) regulates transcription of FAM181B [HTRIdb; PMID 17531812]